CDP-diacylglycerol biosynthesis in Pseudomonas syringae pv. tomato (strain ATCC BAA-871 / DC3000)

Class: Phospholipid metabolism

Sub-pathway: CDP-diacylglycerol from sn-glycerol 3-phosphate
Step 1 of 3: Glycerol-3-phosphate acyltransferase, gene plsB (PSPTO_1520), UniProt Q886Q7, EC 2.3.1.15
  sn-glycerol 3-phosphate + an acyl-CoA = a 1-acyl-sn-glycero-3-phosphate + CoA [RHEA:15325]
  Location: Cell inner membrane; Peripheral membrane protein; Cytoplasmic side
  Evidence for the pathway: by sequence model
